uridine phosphorylase (udp, UniProt P12758)

Organism: Escherichia coli K-12
EC: 2.4.2.3
Copies in the complex: 6

Function
Catalyzes the reversible phosphorylytic cleavage of uridine and deoxyuridine to uracil and ribose- or deoxyribose-1-phosphate. The produced molecules are then utilized as carbon and energy sources or in the rescue of pyrimidine bases for nucleotide synthesis.

Reactions catalysed
Uridine + Phosphate => Uracil + Ribose 1-phosphate